Mitogen-activated protein kinase kinase kinase 14 (Mitogen-activated protein kinase 14, MAPK14, UniProt Q16539)

Organism: Homo sapiens
Cofactors: Phosphate
EC: 2.7.11.24

Function:
Responds to activation by environmental stress, pro- inflammatory cytokines and lipopolysaccharide (LPS) by phosphorylating a number of transcription factors, such as ELK1 and ATF2 and several downstream kinases, such as MAPKAPK2 and MAPKAPK5. Plays a critical role in the production of some cytokines, for example IL-6. May play a role in stabilization of EPO mRNA during hypoxic stress. Isoform Mxi2 activation is stimulated by mitogens and oxidative stress and only poorly phosphorylates ELK1 and ATF2. Isoform Exip may play a role in the early onset of apoptosis

Regulation:
Mitogen-activated protein kinase kinase kinase 7 activates (+) Mitogen-activated protein kinase kinase kinase 14
Mitogen-activated protein kinase kinase kinase 14 activates (+) I-kappa-B kinase (IKK) complex
[Mitogen-activated protein kinase kinase kinase 7:TAB Complex] activates (+) Mitogen-activated protein kinase kinase kinase 14
Mitogen-activated protein kinase kinase kinase 14 activates (+) Inhibitor of nuclear factor kappa-B kinase
[Tumor necrosis factor receptor superfamily member 5:TNF receptor-associated factor 3:TNF receptor-associated factor 6] activates (+) [Mitogen-activated protein kinase kinase kinase 14:Mitogen-activated protein kinase kinase kinase 1]
[Mitogen-activated protein kinase kinase kinase 14:Mitogen-activated protein kinase kinase kinase 1] activates (+) [Dual specificity phosphatase 1:Inhibitor of nuclear factor kappa-B kinase subunit alpha:Elongator complex protein 1:Inhibitor of nuclear factor kappa-B kinase subunit beta:Inhibitor of nuclear factor kappa-B kinase]